alpha-D-Glucose (cpd19001) in ModelSEED biochemistry

formula C6H12O6, charge 0, mass 180.0; SMILES OC[C@H]1O[C@H](O)[C@H](O)[C@@H](O)[C@@H]1O; InChIKey WQZGKKKJIJFFOK-DVKNGEFBSA-N

Synonyms: D-glucose; WURCS=2.0/1,1,0/[a2122h-1a_1-5]/1/; a-D-glucose; alpha-D-Glc; alpha-D-glucopyranose; alpha-dextrose; alpha-glucose; glucose

KEGG C00267; MetaCyc ALPHA-GLUCOSE; ChEBI 17925

Formed in:
- H2O + TRHL <=> 2 alpha-D-Glucose (rxn15002, EC 3.2.1.28)
- 2 Sucrose <=> 1F-beta-D-Fructosylsucrose + alpha-D-Glucose (rxn15004, EC 2.4.1.99)
- H2O + alpha-Maltose <=> 2 alpha-D-Glucose (rxn15010, EC 3.2.1.20)
- H2O + Maltose => 2 alpha-D-Glucose (rxn15011, EC 3.2.1.20)
- 2 beta-Glucogallin <=> 1-O,6-O-Digalloyl-beta-D-glucose + alpha-D-Glucose (rxn15013, EC 2.3.1.90)
- 2 1-O-Sinapoyl-beta-D-glucose <=> 1,2-Bis-O-sinapoyl-beta-D-glucoside + alpha-D-Glucose (rxn15015, EC 2.3.1.103)
- H2O + alpha-Cellobiose <=> 2 alpha-D-Glucose (rxn15033, EC 3.2.1.21)
- H2O + 6-Acetyl-D-glucose => Acetate + H+ + alpha-D-Glucose (rxn15037, EC 3.1.1.33)
- H2O + GDP-glucose => GDP + H+ + alpha-D-Glucose (rxn15039, EC 3.2.1.42)
- H2O + D-Glucose 6-sulfate => Sulfate + H+ + alpha-D-Glucose (rxn15050, EC 3.1.6.3)
- Glucose-1-phosphate + Riboflavin <=> FMN + alpha-D-Glucose (rxn15052, EC 2.7.1.42)
- H2O + Sucrose => D-Fructose + alpha-D-Glucose (rxn15068, EC 3.2.1.10, 3.2.1.20)
- H2O + Sucrose => alpha-D-Glucose + beta-D-Fructose (rxn15069, EC 3.2.1.20, 3.2.1.26)
- H2O + Trehalose 6-phosphate <=> alpha-D-Glucose + alpha-D-Glucose 6-phosphate (rxn15073, EC 3.2.1.122)
- H2O + maltose-6-phosphate <=> alpha-D-Glucose + alpha-D-Glucose 6-phosphate (rxn15075, EC 3.2.1.122)
- H2O + Glucose-1-phosphate => Phosphate + alpha-D-Glucose (rxn15095, EC 3.1.3.10)
- Phosphate + alpha-Cellobiose <=> Glucose-1-phosphate + alpha-D-Glucose (rxn15097, EC 2.4.1.20)
- Phosphate + Laminariaceae <=> Glucose-1-phosphate + alpha-D-Glucose (rxn15101, EC 2.4.1.31)
- H2O + Dolichyl beta-D-glucosyl phosphate <=> H+ + Dolichyl phosphate + alpha-D-Glucose (rxn15105, EC 3.1.4.48)
- H2O + Melibiose <=> alpha-D-Galactose + alpha-D-Glucose (rxn15139, EC 3.2.1.22)
- H2O + Cellotriose <=> alpha-Cellobiose + alpha-D-Glucose (rxn15202, EC 3.2.1.74)
- H2O + Cholesteryl-beta-D-glucoside <=> Cholesterol + alpha-D-Glucose (rxn15208, EC 3.2.1.104)
- H2O + Glucocerebroside <=> Ceramide + alpha-D-Glucose (rxn15218, EC 3.2.1.45)
- Phosphate + Maltose <=> beta-D-Glucose 1-phosphate + alpha-D-Glucose (rxn15222, EC 2.4.1.8)
- H2O + LACT <=> Galactose + alpha-D-Glucose (rxn15230, EC 3.2.1.108, 3.2.1.23)
- H2O + Brachiose <=> beta-D-Glucose + alpha-D-Glucose (rxn15233, EC 3.2.1.10)
- H2O + alpha-D-Glucose 6-phosphate => Phosphate + alpha-D-Glucose (rxn15250, EC 3.1.3.9)
- H2O => alpha-D-Glucose (rxn15251, EC 3.2.1.3, 3.2.1.58)
- H2O + (R)-Prunasin <=> Mandelonitrile + alpha-D-Glucose (rxn15343, EC 3.2.1.118)
- Phosphate + TRHL <=> beta-D-Glucose 1-phosphate + alpha-D-Glucose (rxn15360, EC 2.4.1.64)
- L-Malate + 1-O-Sinapoyl-beta-D-glucose <=> Sinapoyl malate + alpha-D-Glucose (rxn15400, EC 2.3.1.92)
- H2O + Raucaffricine <=> Vomilenine + alpha-D-Glucose (rxn15420, EC 3.2.1.125)
- H2O + Cellotetraose <=> Cellotriose + alpha-D-Glucose (rxn15426, EC 3.2.1.74)
- H2O + Cellopentaose => Cellotetraose + alpha-D-Glucose (rxn15428, EC 3.2.1.74)
- H2O + Strictosidine <=> Strictosidine aglycone + alpha-D-Glucose (rxn15432, EC 3.2.1.105)
- H2O + Glucobrassicin <=> Sulfate + H+ + S + 3-Indoleacetonitrile + alpha-D-Glucose (rxn15447, EC 3.2.1.147)
- L-Inositol + Indole-3-acetyl-beta-1-D-glucose <=> Indole-3-acetyl-myo-inositol + alpha-D-Glucose (rxn15457, EC 2.3.1.72)
- Methanol + trans-Cinnamoyl beta-D-glucoside <=> Methyl cinnamate + alpha-D-Glucose (rxn15461, EC 2.3.1.152)
- Ethanol + trans-Cinnamoyl beta-D-glucoside <=> Ethyl cinnamate + alpha-D-Glucose (rxn15463, EC 2.3.1.152)
- Alcohol + trans-Cinnamoyl beta-D-glucoside <=> Alkyl cinnamate + alpha-D-Glucose (rxn15465, EC 2.3.1.152)
- beta-Glucogallin + 1,2,3,6-Tetrakis-O-galloyl-beta-D-glucose => H+ + Pentagalloyl-beta-D-glucose + alpha-D-Glucose (rxn15472, EC 2.3.1.143)
- H2O + Protein alpha-D-glucosyl-1,2-beta-D-galactosyl-L-hydroxylysine <=> Protein beta-D-galactosyl-L-hydroxylysine + alpha-D-Glucose (rxn15474, EC 3.2.1.107)
- H2O + Cyanoglycoside <=> Cyanohydrin + alpha-D-Glucose (rxn15502, EC 3.2.1.21)
- trans-Cinnamoyl beta-D-glucoside + Optal <=> Propyl cinnamate + alpha-D-Glucose (rxn15509, EC 2.3.1.152)
- H2O + Celloheptaose <=> Cellohexaose + alpha-D-Glucose (rxn15521, EC 3.2.1.74)
- H2O + Cellohexaose <=> Cellopentaose + alpha-D-Glucose (rxn15523, EC 3.2.1.74)
- Phosphate + CELB <=> Glucose-1-phosphate + alpha-D-Glucose (rxn15567, EC 2.4.1.20)
- H2O + 1,3-beta-Glucan <=> alpha-D-Glucose (rxn15576, EC 3.2.1.58)
- H2O + Brachiose <=> 2 alpha-D-Glucose (rxn15577, EC 3.2.1.10)
- H2O + LACT => beta D-Galactose + alpha-D-Glucose (rxn15582, EC 3.2.1.108, 3.2.1.23)
- H2O + CELB <=> 2 alpha-D-Glucose (rxn15585, EC 3.2.1.74)
- H2O + Cellotriose => CELB + alpha-D-Glucose (rxn15587, EC 3.2.1.74)
- H2O + Dextrin <=> Amylose + alpha-D-Glucose (rxn15590, EC 3.2.1.33)
- H2O + Dextrin <=> alpha-D-Glucose (rxn15596, EC 3.2.1.10, 3.2.1.3)
- Phosphate + 2-alpha-D-Glucosyl-D-glucose <=> beta-D-Glucose 1-phosphate + alpha-D-Glucose (rxn15665, EC 2.4.1.230)
- Amaranthin + 1-Feruloyl-D-glucose <=> Celosianin II + alpha-D-Glucose (rxn15803, EC 2.3.1.-)
- Betanin + 1-Feruloyl-D-glucose <=> Lampranthin II + alpha-D-Glucose (rxn15807, EC 2.3.1.-)
- H2O + Abscisic acid glucose ester => H+ + (-)-ABA + alpha-D-Glucose (rxn16571, EC 3.2.1.175)
- Phosphate + Nigerose <=> beta-D-Glucose 1-phosphate + alpha-D-Glucose (rxn16783, EC 2.4.1.279)
- Phosphate + 4-O-beta-D-Mannopyranosyl-D-glucopyranose <=> D-Mannose1-phosphate + alpha-D-Glucose (rxn16788, EC 2.4.1.281)
- H2O + Brachiose <=> alpha-D-Glucose + D-Glucose (rxn17891, EC 3.2.1.10)
- H2O + DEXTRAN <=> alpha-D-Glucose (rxn17903, EC 3.2.1.115)
- (nothing) => alpha-D-Glucose (rxn18001, EC 3.2.1.84)
- H2O [inside] + ATP [inside] + alpha-D-Glucose [outside] => ADP [inside] + Phosphate [inside] + H+ [inside] + alpha-D-Glucose [inside] (rxn18361, EC 3.6.3.17)
- H2O + Gluconapin <=> H+ + alpha-D-Glucose + 3-butenyl-thiohydroximate-O-sulfate (rxn21467, EC 3.2.1.147)
- H2O + Sinigrin <=> H+ + alpha-D-Glucose + 2-propenyl-thiohydroximate-O-sulfate (rxn21468, EC 3.2.1.147)
- H2O + H+ + Maltodextrins <=> Maltose + alpha-D-Glucose (rxn22513, EC 3.2.1.-)
- H2O + Glucosinolates <=> H+ + alpha-D-Glucose + THIOHYDROXIMATE-O-SULFATES (rxn24643, EC 3.2.1.147)
- H2O + Amylotriose <=> Maltose + alpha-D-Glucose (rxn26128, EC 3.2.1.20)
- H2O + Nigerose <=> 2 alpha-D-Glucose (rxn26332, EC 3.2.1.-)
- H2O + TRHL <=> beta-D-Glucose + alpha-D-Glucose (rxn27381, EC 3.2.1.28)
- alpha-D-Glucose [outside] <=> alpha-D-Glucose [inside] (rxn28570)
- H+ [outside] + alpha-D-Glucose [outside] <=> H+ [inside] + alpha-D-Glucose [inside] (rxn29541)
- H2O + Amylose <=> alpha-D-Glucose (rxn30729)
- 2 H2O + Dextrin <=> 2 alpha-D-Glucose (rxn31315, EC 3.2.1.10)
- H2O + Melibiose <=> Galactose + alpha-D-Glucose (rxn31411)
- H2O + (Glc)3(GlcNAc)2(Man)9(Asn)1 <=> alpha-D-Glucose + (Glc)2(GlcNAc)2(Man)9(Asn)1 (rxn31490)
- C00293 <=> alpha-D-Glucose (rxn31735)
- D-Glucose <=> alpha-D-Glucose (rxn34297)
- NADP + Sorbitol <=> NADPH + H+ + alpha-D-Glucose (rxn34768)
- H2O + Asn(-b1)GlcNAc(4-b1)GlcNAc(4-b1)Man[(6-a1)Man[(6-a1)Man(2-a1)Man](3-a1)Man(2-a1)Man](3-a1)Man(2-a1)Man(2-a1)Man(3-a1)Glc(3-a1)Glc(2-a1)Glc <=> alpha-D-Glucose + Asn(-b1)GlcNAc(4-b1)GlcNAc(4-b1)Man[(6-a1)Man[(6-a1)Man(2-a1)Man](3-a1)Man(2-a1)Man](3-a1)Man(2-a1)Man(2-a1)Man(3-a1)Glc(3-a1)Glc (rxn35301)
- H2O + Asn(-b1)GlcNAc(4-b1)GlcNAc(4-b1)Man[(6-a1)Man[(6-a1)Man(2-a1)Man](3-a1)Man(2-a1)Man](3-a1)Man(2-a1)Man(2-a1)Man(3-a1)Glc(3-a1)Glc <=> alpha-D-Glucose + Asn(-b1)GlcNAc(4-b1)GlcNAc(4-b1)Man[(6-a1)Man[(6-a1)Man(2-a1)Man](3-a1)Man(2-a1)Man](3-a1)Man(2-a1)Man(2-a1)Man(3-a1)Glc (rxn35303)
- H2O + Asn(-b1)GlcNAc(4-b1)GlcNAc(4-b1)Man[(6-a1)Man[(6-a1)Man(2-a1)Man](3-a1)Man(2-a1)Man](3-a1)Man(2-a1)Man(2-a1)Man(3-a1)Glc <=> alpha-D-Glucose + Asn(-b1)GlcNAc(4-b1)GlcNAc(4-b1)Man[(6-a1)Man[(6-a1)Man(2-a1)Man](3-a1)Man(2-a1)Man](3-a1)Man(2-a1)Man(2-a1)Man (rxn35305)
- 49 H2O + 250 Phosphate + starch n=300 repeat units (80 repeat units amylose, 220 repeat units amylopectin, corresponds to maize starch) <=> 250 Glucose-1-phosphate + 50 alpha-D-Glucose (rxn35507)
- 74 H2O + 225 Phosphate + starch n=300 repeat units (80 repeat units amylose, 220 repeat units amylopectin, corresponds to maize starch) <=> 225 Glucose-1-phosphate + 75 alpha-D-Glucose (rxn35509)
- H2O + beta-Lactose <=> beta D-Galactose + alpha-D-Glucose (rxn35560, EC 3.2.1.108)
- 2 Glucose-1-phosphate <=> D-glucose-1,6-biphosphate + alpha-D-Glucose (rxn39279)
- H2O + Brachiose <=> D-Glucose + alpha-D-Glucose (rxn39310, EC 3.2.1.10)
- H2O + Starch <=> Amylose + alpha-D-Glucose (rxn39323)
- H2O + D-Glucoside <=> ROH + alpha-D-Glucose (rxn39403)
- Phosphate + TRHL <=> Glucose-1-phosphate + alpha-D-Glucose (rxn39802, EC 2.4.1.231)
- H2O + GlcMan9GlcNAc2-proteins <=> alpha-D-Glucose + Man9GlcNAc2-proteins (rxn40509, EC 3.2.1.207)
- H2O + Glc2Man9GlcNAc2-proteins <=> alpha-D-Glucose + GlcMan9GlcNAc2-proteins (rxn47425)
- H2O + Maltotetraose <=> Amylotriose + alpha-D-Glucose (rxn49900)
- H2O + Maltopentaose <=> Maltotetraose + alpha-D-Glucose (rxn49901)
- H2O + Maltohexaose <=> Maltopentaose + alpha-D-Glucose (rxn49902)
- H2O + Celloheptaose <=> Maltohexaose + alpha-D-Glucose (rxn49903)
- H2O + Maltose => D-Glucose + alpha-D-Glucose (rxn56601)
- H2O + Nigerose => D-Glucose + alpha-D-Glucose (rxn56602)
- H2O + 2-alpha-D-Glucosyl-D-glucose => D-Glucose + alpha-D-Glucose (rxn56603)
- H2O + Palatinose <=> D-Fructose + alpha-D-Glucose (rxn56604)
- H2O + 1-3-beta-D-Glucans <=> alpha-D-Glucose + 1-3-beta-D-Glucans (rxn60837)
Consumed in:
- NAD + alpha-D-Glucose <=> NADH + H+ + Gluconolactone (rxn15024, EC 1.1.1.118)
- NADP + alpha-D-Glucose <=> NADPH + H+ + D-Glucono-1,4-lactone (rxn15026, EC 1.1.1.119)
- O2 + alpha-D-Glucose => H2O2 + 2-Dehydro-D-glucose (rxn15028, EC 1.1.3.10)
- A + alpha-D-Glucose <=> Gluconolactone + AH2 (rxn15032, EC 1.1.99.10)
- UDP-galactose + alpha-D-Glucose <=> UDP + H+ + beta-Lactose (rxn15048, EC 2.4.1.22)
- ITP + alpha-D-Glucose <=> H+ + IDP + alpha-D-Glucose 6-phosphate (rxn15058, EC 2.7.1.1)
- Glycerol-3-phosphate + alpha-D-Glucose <=> Glycerol + alpha-D-Glucose 6-phosphate (rxn15079, EC 2.7.1.142)
- D-Fructose + alpha-D-Glucose <=> Gluconolactone + Sorbitol (rxn15083, EC 1.1.99.28)
- alpha-D-Glucose <=> D-Fructose (rxn15087, EC 5.3.1.5)
- dATP + alpha-D-Glucose <=> H+ + dADP + alpha-D-Glucose 6-phosphate (rxn15148, EC 2.7.1.1)
- ATP + alpha-D-Glucose <=> ADP + H+ + alpha-D-Glucose 6-phosphate (rxn15249, EC 2.7.1.1, 2.7.1.2)
- alpha-D-Glucose => alpha-D-Glucose 6-phosphate (rxn15314, EC 2.7.1.63)
- Coniferol + alpha-D-Glucose => H2O + Coniferin (rxn15349, EC 3.2.1.126)
- Protein N-pros-phosphohistidine + alpha-D-Glucose <=> Protein histidine + alpha-D-Glucose 6-phosphate (rxn15363, EC 2.7.1.69)
- (R)-Prunasin + alpha-D-Glucose <=> H2O + (R)-Amygdalin (rxn15387, EC 3.2.1.117)
- Sinapine + alpha-D-Glucose <=> Choline + 1-O-Sinapoyl-beta-D-glucose (rxn15390, EC 2.3.1.91)
- Sinapyl alcohol + alpha-D-Glucose => H2O + Syringin (rxn15413, EC 3.2.1.126)
- p-Coumaryl alcohol + alpha-D-Glucose => H2O + p-Coumaryl alcohol 4-O-glucoside (rxn15441, EC 3.2.1.126)
- alpha-D-Glucose => Sucrose (rxn15453, EC 2.4.1.9)
- 2-Coumarinate + alpha-D-Glucose => H2O + beta-D-Glucosyl-2-coumarinate (rxn15506, EC 3.2.1.21)
- Amylose + alpha-D-Glucose <=> alpha-Maltose (rxn15533, EC 2.4.1.25)
- UDP-galactose + alpha-D-Glucose <=> UDP + H+ + LACT (rxn15571, EC 2.4.1.22)
- Amylose + alpha-D-Glucose <=> Maltose (rxn15572, EC 2.4.1.25)
- Q + alpha-D-Glucose <=> Gluconolactone + QH2 (rxn15633, EC 1.1.5.2)
- NADP + alpha-D-Glucose <=> NADPH + H+ + Gluconolactone (rxn15662, EC 1.1.1.119)
- Acyl phosphate + alpha-D-Glucose <=> Carboxylic acid + alpha-D-Glucose 6-phosphate (rxn15729, EC 2.7.1.61)
- Phosphoramidate + alpha-D-Glucose => NH3 + Glucose-1-phosphate (rxn15741, EC 2.7.1.62)
- ADPglucose + alpha-D-Glucose <=> ADP + H+ + TRHL (rxn15877, EC 2.4.1.245)
- 4-Hydroxybenzoate + alpha-D-Glucose => H2O + 4-(beta-D-Glucosyloxy)benzoate (rxn15909, EC 3.2.1.-)
- ADP + alpha-D-Glucose <=> AMP + H+ + alpha-D-Glucose 6-phosphate (rxn15953, EC 2.7.1.147)
- NADP + alpha-D-Glucose <=> NADPH + H+ + 3-dehydro-alpha-D-glucose (rxn19990, EC 1.1.1.-)
- alpha-D-Glucose => Maltose (rxn22517, EC 2.4.1.25)
- alpha-D-Glucose + Long-linear-glucans <=> 2 Short-glucans (rxn23747, EC 2.4.1.25)
- alpha-D-Glucose <=> beta-D-Glucose (rxn27702, EC 5.1.3.3)
- alpha-D-Glucose <=> Glucose_biomass (rxn31108)
- alpha-D-Glucose [outside] <=> D-Glucose [inside] (rxn31356)
- Glycerol-3-phosphate + alpha-D-Glucose <=> D-glucose-6-phosphate + Glycerol (rxn31407)
- 0.146 Sucrose + 0.111 D-Fructose + 0.067 D-Ribose + 0.055 Galactose + 0.055 D-Mannose + 0.086 UDPgalacturonate + 0.278 alpha-D-Glucose + 2.33 Hemicellulose <=> Carbohydrates (rxn31587)
- 0.144 Galactose + 0.3 D-Mannose + 1.248 Xylose + 0.166 Glucuronate + 0.548 D-Arabinose + 0.166 D-Galacturonate + 3.253 alpha-D-Glucose <=> Hemicellulose (rxn31594)
- alpha-D-Glucose <=> C00267_biomass (rxn31608)
- alpha-D-Glucose <=> beta-D-Fructose (rxn34760)
- ATP + alpha-D-Glucose <=> ADP + H+ + D-Hexose 6-phosphate (rxn36735, EC 2.7.1.1)
- alpha-D-Glucose <=> alpha-D-fructofuranose (rxn49830)
- alpha-D-Glucose + Long-linear-glucans <=> 2 a short 1,4-alpha-D-glucan (rxn57626)